Regulog: LexA - Xanthomonadales
Species: Xanthomonadales
Database: RegPrecise 3
Biological process: SOS response
Effector: DNA damage
Regulator family: LexA
Regulator type: Transcription factor
Regulation mode: repressor
Genomes: Xylella fastidiosa 9a5c (7 genes); Xanthomonas campestris pv. campestris str. ATCC 33913 (5 genes); Stenotrophomonas maltophilia K279a (6 genes); Xanthomonas axonopodis pv. citri str. 306 (3 genes)
Most common sites: TTAGTAGTAATACTACTAA, GATTTAGTAAAATTACTAA, TTATTAGTAATAATACTAA, TTTTTAGTAATTTTGCTAA, TCATTAGTAATTCTACTCA

Regulated gene orthologs, most conserved first:
- lexA (SOS-response repressor and protease LexA (EC 3.4.21.88)): 4 of 4 genomes (XF0122, XCC1721, Smlt1740, XAC1739)
- recA (Recombinase A): 4 of 4 genomes (XF0123, XCC1722, Smlt1741, XAC1740)
- recX (Regulatory protein RecX): 3 of 4 genomes (XCC1723, Smlt1742, XAC1741)
- XF2297 (Adenine DNA methyltransferase, phage-associated): 1 of 4 genomes (XF2313)
- XF1669 (Phage-related lysozyme): 1 of 4 genomes (XF2314)
- XF2315 (Hypothetical protein): 1 of 4 genomes (XF2315)
- XF2316 (Hypothetical protein): 1 of 4 genomes (XF2316)
- XF2317 (Hypothetical protein): 1 of 4 genomes (XF2317)
- umuD (DNA polymerase V, subunit UmuD): 1 of 4 genomes (XCC2963)
- umuC (DNA polymerase V, subunit UmuC): 1 of 4 genomes (XCC2964)
- imuA (Predicted RecA/RadA recombinase): 1 of 4 genomes (Smlt2926)
- imuB (DNA polymerase-like protein PA0670): 1 of 4 genomes (Smlt2927)
- dnaE2 (DNA polymerase III alpha subunit (EC 2.7.7.7)): 1 of 4 genomes (Smlt2928)
